GZMH: innate immunity interactions
Curated in InnateDB. Organism: Homo sapiens.

Cleavage reaction involving BID and GZMH (protein cleavage; GZMH as enzyme, BID as enzyme target). protease assay, T cell, T-lymphocyte cell line, PMID 17765974
Cleavage reaction involving GZMH and CASP3 (protein cleavage; GZMH as enzyme, CASP3 as enzyme target). protease assay, T cell, T-lymphocyte cell line, PMID 17765974
Cleavage reaction involving GZMH and DFFA (protein cleavage; GZMH as enzyme, DFFA as enzyme target). protease assay, T cell, T-lymphocyte cell line, PMID 17765974
Cleavage reaction involving GZMH and SSB (protein cleavage; GZMH as enzyme, SSB as enzyme target). protease assay, PMID 19039329